tiamulin
Homo sapiens, Comparative Toxicogenomics Database, MeSH C014224

Tiamulin results in decreased activity of protein:
- KCNH2 (PMID 28551711)
